# Fanconi-Bickel syndrome
KEGG disease H01947
Category: Inherited metabolic disorder

Fanconi-Bickel syndrome (FBS) is a rare autosomal recessive disorder of carbohydrate metabolism. FBS is caused by mutations in the SLC2A2 (GLUT2) gene, which encodes the glucose transporter. The typical clinical signs are hepatomegaly secondary to glycogen accumulation, glucose and galactose intolerance, fasting hypoglycemia, a characteristic tubular nephropathy, rickets, and markedly stunted growth.

[Genes]
- SLC2A2 (solute carrier family 2 member 2)

[Pathways]
- Glucagon signaling pathway (hsa04922)

[Networks]
- Glycogen metabolism (nt06017)

[Parent group]
- Glycogen storage disease

[Classification]
- Human diseases in ICD-11 classification > 05 Endocrine, nutritional or metabolic diseases > Metabolic disorders > Inborn errors of metabolism > 5C51  Inborn errors of carbohydrate metabolism
- Pathway-based classification of diseases > Carbohydrate metabolism > nt06017  Glycogen metabolism

[Comment]
- Use of the term glycogenosis type XI is to be discouraged because glycogen accumulation is not due to the proposed functional defect of phosphoglucomutase.

[Cross-references]
- ICD-11: 5C51.3
- MeSH: D005198
- OMIM: 227810

[References]
- Santer R et al. The mutation spectrum of the facilitative glucose transporter gene SLC2A2 (GLUT2) in patients with Fanconi-Bickel syndrome. Hum Genet 110:21-9 (2002) doi:10.1007/s00439-001-0638-6
